Cysteine Biosynthesis (SMP0000821, PW000800)

Organism: Escherichia coli
Category: Metabolite Pathway / Metabolic

Summary:
The pathway of cysteine biosynthesis is a two-step conversion starting from L-serine and yielding L-cysteine. L-serine biosynthesis is shown for context. L-cysteine can also be synthesized from sulfate derivatives. The process through L-serine involves a serine acetyltransferase that produces a O-acetylserine which reacts together with hydrogen sulfide through a cysteine synthase complex in order to produce L-cysteine and acetic acid. Hydrogen sulfide is produced from a sulfate. Sulfate reacts with sulfate adenylyltransferase to produce adenosine phosphosulfate. This compound in turn is phosphorylated through a adenylyl-sulfate kinase into a phosphoadenosine phosphosulfate which in turn reacts with a phosphoadenosine phosphosulfate reductase to produce a sulfite. The sulfite reacts with a sulfite reductase to produce the hydrogen sulfide. This pathway shows the second step of cysteine biosynthesis (at genetic level). Both cysteine synthase isozymes undergo the positive control by the cysteine-responsive transcription factor CysB. Only cysteine synthase A (CysK) forms a complex with serine acetyltransferase and it is the only cysteine synthase that is required for cell viability with cysteine-free medium. Cysteine synthases may also work as the sulfur scavenging systemfor sulfur starvation by taking sulfur off of L-cysteine.

Proteins:
Sulfite reductase [NADPH] flavoprotein alpha-component (cysJ, P38038); Cysteine synthase B (cysM, P16703); Serine acetyltransferase (cysE, P0A9D4); Phosphoadenosine phosphosulfate reductase (cysH, P17854); Sulfite reductase [NADPH] hemoprotein beta-component (cysI, P17846); D-3-phosphoglycerate dehydrogenase (serA, P0A9T0); Sulfate adenylyltransferase subunit 2 (cysD, P21156); Phosphoserine phosphatase (serB, P0AGB0); Cysteine synthase A (cysK, P0ABK5); Adenylyl-sulfate kinase (cysC, P0A6J1); Phosphoserine aminotransferase (serC, P23721); Sulfate adenylyltransferase subunit 1 (cysN, P23845); sulfate:H+ symporter (cysZ, P0A6J3)

Metabolites:
3-Phosphoglyceric acid; Acetic acid; Acetyl-CoA; Adenosine 3',5'-diphosphate; Adenosine diphosphate; Adenosine phosphosulfate; Adenosine triphosphate; Coenzyme A; Cysteine-S-sulfate; DL-O-Phosphoserine; Hydrogen Ion; Hydrogen sulfide; L-Cysteine; L-Glutamic acid; L-Serine; NAD; NADH; NADP; NADPH; O-Acetylserine; Oxoglutaric acid; Phosphate; Phosphoadenosine phosphosulfate; Phosphohydroxypyruvic acid; Pyrophosphate; Sulfate; Sulfite; Thiosulfate; Water; oxidized thioredoxin; reduced thioredoxin

Reactions and transport:
1. Transport: Sulfate [Periplasmic Space] + Hydrogen Ion [Periplasmic Space] => Hydrogen Ion [Cytosol] + Sulfate [Cytosol]; transporter: sulfate:H+ symporter (cysZ)
2. Hydrogen Ion + Sulfate + Adenosine triphosphate => Adenosine phosphosulfate + Pyrophosphate; catalysed by sulfate adenylyltransferase (cysD, cysN); EC 2.7.7.4
3. Adenosine phosphosulfate + Adenosine triphosphate => Adenosine diphosphate + Hydrogen Ion + Phosphoadenosine phosphosulfate; catalysed by adenylylsulfate kinase (cysC); EC 2.7.1.25
4. reduced thioredoxin + Phosphoadenosine phosphosulfate => Sulfite + 2 oxidized thioredoxin + 2 Hydrogen Ion + Adenosine 3',5'-diphosphate; catalysed by 3'-phospho-adenylylsulfate reductase (cysH); EC 1.8.4.8
5. Sulfite + 5 Hydrogen Ion + 3 NADPH => 3 Water + Hydrogen sulfide + 3 NADP; catalysed by sulfite reductase (cysI, cysJ); EC 1.8.1.2
6. 3-Phosphoglyceric acid + NAD => NADH + Hydrogen Ion + Phosphohydroxypyruvic acid; catalysed by D-3-phosphoglycerate dehydrogenase / α-ketoglutarate reductase (serA); EC 1.1.1.95
7. L-Glutamic acid + Phosphohydroxypyruvic acid => Oxoglutaric acid + DL-O-Phosphoserine; catalysed by 3-phosphoserine aminotransferase / phosphohydroxythreonine aminotransferase (serC); EC 2.6.1.52
8. Water + DL-O-Phosphoserine => L-Serine + Phosphate; catalysed by Phosphoserine phosphatase (serB); EC 3.1.3.3
9. L-Serine + Acetyl-CoA => Coenzyme A + O-Acetylserine; catalysed by serine acetyltransferase (cysE); EC 2.3.1.30
10. Thiosulfate + O-Acetylserine => Cysteine-S-sulfate + Acetic acid; catalysed by cysteine synthase B (cysM)
11. Hydrogen sulfide + O-Acetylserine => Hydrogen Ion + L-Cysteine + Acetic acid; catalysed by cysteine synthase (cysM), O-acetylserine sulfhydrylase A (cysK); EC 2.5.1.47

Linked pathways:
Glycolate and Glyoxylate Degradation (SMP0000847) via 3-Phosphoglyceric acid

References:
PMID 16621832, PMID 12883870, PMID 16000837, PMID 10200310, PMID 6374031, PMID 3290198, PMID 15952768, PMID 3309158, PMID 19054114, PMID 22333533, PMID 18801369, PMID 338862, PMID 8663055, PMID 17951385, PMID 23771180, PMID 19578431, PMID 3017965, PMID 9278503, PMID 16738553, PMID 3518706, PMID 8706854